ydeNM
Escherichia coli K-12 MG1655, RegulonDB 14.5

Location: 1579633-1582524, reverse strand
Promoter sequences: the transcription start is the capital letter

Genes in order:
1. ydeN (b1498): putative sulfatase YdeN
2. ydeM (b1497): putative anaerobic sulfatase maturation enzyme YdeM

Transcription units:
- ydeM. Weak evidence.
- ydeN. Weak evidence, PMID 21070640.
- ydeN, ydeM, from promoter ydeNp (sigma70), start -30 from ydeN, sequence atctctttatgtgactaacttcacttacatccacttatttctcttcgtaaaattactttgGaattaagtacaataagaaga; repressed by NagC, AraC-α-L-arabinopyranose, GadX. Weak evidence, PMID 24272778.
